MNXR158049: 3-hydroxacyl-CoA dehydrogenase (16:3 3-hydroxy-(7Z,10Z,13Z))

Reaction: 3-hydroxy-(7Z,10Z,13Z)-hexadecatrienoyl-CoA (MNXM1091794) + NAD(+) (MNXM8) = 3-oxo-(7Z,10Z,13Z)-hexadecatrienoyl-CoA (MNXM1091883) + NADH (MNXM10)
Not balanced or not checked.
Compounds:
- 3-hydroxy-(7Z,10Z,13Z)-hexadecatrienoyl-CoA (MNXM1091794; biggM:3hhd71013coa)
- NAD(+) (MNXM8; chebi:57540), C21H26N7O14P2, charge -1, SMILES NC(=O)C1=CC=C[N+]([C@@H]2O[C@H](COP(=O)([O-])OP(=O)([O-])OC[C@H]3O[C@@H](N4C=NC5=C4N=CN=C5N)[C@H](O)[C@@H]3O)[C@@H](O)[C@H]2O)=C1
- 3-oxo-(7Z,10Z,13Z)-hexadecatrienoyl-CoA (MNXM1091883; biggM:3ohd71013coa)
- NADH (MNXM10; chebi:57945), C21H27N7O14P2, charge -2, SMILES NC(=O)C1=CN([C@@H]2O[C@H](COP(=O)([O-])OP(=O)([O-])OC[C@H]3O[C@@H](N4C=NC5=C4N=CN=C5N)[C@H](O)[C@@H]3O)[C@@H](O)[C@H]2O)C=CC1

The same reaction in each source database:
- BiGG HADH163_3H7Z10Z13Z_m (3-hydroxacyl-CoA dehydrogenase (16:3 3-hydroxy-(7Z,10Z,13Z))): H+ + Nicotinamide adenine dinucleotide - reduced + 3-oxo-(7Z,10Z,13Z)-hexadecatrienoyl-CoA = Nicotinamide adenine dinucleotide + 3-hydroxy-(7Z,10Z,13Z)-hexadecatrienoyl-CoA
- BiGG HADH163_3H7Z10Z13Z_x (3-hydroxacyl-CoA dehydrogenase (16:3 3-hydroxy-(7Z,10Z,13Z))): H+ + Nicotinamide adenine dinucleotide - reduced + 3-oxo-(7Z,10Z,13Z)-hexadecatrienoyl-CoA = Nicotinamide adenine dinucleotide + 3-hydroxy-(7Z,10Z,13Z)-hexadecatrienoyl-CoA
